Kinetic measurements of one enzymatic reaction
Arabidopsis thaliana: shikimate dehydrogenase (EC 1.1.1.25), EMB3004 (Q9SQT8). Source: Structure of Arabidopsis dehydroquinate dehydratase-shikimate dehydrogenase and implications for metabolic channeling in the shikimate pathway (PMID 16784230).
  - forward direction; rate law Michaelis-Menten; recombinant; pH 8.8, 22 °C; kcat 428 ± 10 s^-1, kcat/Km(Shikimate) 6.24e+05 M^-1 s^-1, concentration(NADP+) 0.001 M, Km(Shikimate) 0.000685 ± 3.6e-05 M
  - forward direction; rate law Michaelis-Menten; recombinant; pH 8.8, 22 °C; Km(NADP+) 0.000131 ± 9e-06 M, concentration(Shikimate) 0.002 M, kcat 399 ± 16 s^-1, kcat/Km(NADP+) 3.046e+06 M^-1 s^-1
  - forward direction
  - forward direction; rate law Michaelis-Menten; recombinant; pH 8.8, 22 °C; kcat 100 ± 4 s^-1, concentration(Shikimate) 0.00025 M, kcat/Km(NADP+) 8.46e+05 M^-1 s^-1, Km(NADP+) 0.000118 ± 1.7e-05 M
Aspergillus nidulans: shikimate dehydrogenase (EC 1.1.1.25), aromA (P07547). Source: Biophysical and kinetic analysis of wild-type and site- directed mutants of the isolated and native dehydroquinate synthase domain of the AROM protein (PMID 15273308).
  - reverse direction; rate law Sequential ordered multistep; recombinant; pH 7, 25 °C; Km(3-Dehydroshikimate) 0.000311 ± 1.8e-05 M, concentration(NADPH) 5e-05 M, Km(NADPH) 1.35e-05 M, concentration(3-Dehydroshikimate) 0.0006 M
Escherichia coli: shikimate dehydrogenase (EC 1.1.1.25), aroE (P15770). Source: Structures of shikimate dehydrogenase AroE and its Paralog YdiB. A common structural framework for different activities (PMID 12637497).
  - forward direction; rate law Michaelis-Menten; pH 9, 20 °C; kcat 236.7 s^-1, concentration(unknown compound) 8.5e-12 M, concentration(Shikimate) 0.005 M, concentration(NADP+) 0.000125 to 0.004 M, Km(NADP+) 5.6e-05 M
  - forward direction; rate law Michaelis-Menten; pH 9, 20 °C; concentration(Shikimate) 0.000125 to 0.004 M, Km(Shikimate) 6.5e-05 M, concentration(NADP+) 0.005 M, kcat 236.7 s^-1, concentration(unknown compound) 8.5e-12 M
Escherichia coli: quinate/shikimate dehydrogenase (EC 1.1.1.282), ydiB (P0A6D5). Source: Structures of shikimate dehydrogenase AroE and its Paralog YdiB. A common structural framework for different activities (PMID 12637497).
  - forward direction; rate law Michaelis-Menten; pH 9, 20 °C; concentration(unknown compound) 4e-08 M, concentration(Shikimate) 0.005 M, concentration(NADP+) 0.000125 to 0.004 M, Km(NADP+) 0.0001 M, kcat 0.1167 s^-1
  - forward direction; rate law Michaelis-Menten; pH 9, 20 °C; concentration(unknown compound) 4e-08 M, concentration(NADP+) 0.005 M, Km(Shikimate) 0.00012 M, kcat 0.1167 s^-1, concentration(Shikimate) 0.000125 to 0.004 M
Haemophilus influenzae: shikimate dehydrogenase (EC 1.1.1.25).
  - forward direction; rate law Michaelis-Menten; recombinant; pH 8.8, 30 °C; concentration(NADP+) 0 to 0.002 M, Vmax 1.667e-07 M s^-1, Km(NADP+) 3.7e-05 ± 6e-06 M, concentration(Shikimate) 0.004 M, concentration(unknown compound) 8.33e-07 M, kcat 0.2 s^-1
  - forward direction; rate law Michaelis-Menten; recombinant; pH 8.8, 30 °C; concentration(NADP+) 0.002 M, kcat 0.2 s^-1, concentration(Shikimate) 0 to 0.004 M, Vmax 1.667e-07 M s^-1, concentration(unknown compound) 8.33e-07 M, Km(Shikimate) 0.000234 ± 1.4e-05 M
Haemophilus influenzae: shikimate dehydrogenase (EC 1.1.1.25), aroE (P43876). Source: Crystal structure of a novel shikimate dehydrogenase from Haemophilus influenzae (PMID 15735308).
  - forward direction; rate law pH dependence; recombinant; pH 7.5, 30 °C; concentration(Shikimate) 0.004 M, kcat 0.2 s^-1, pKa 8.1, concentration(unknown compound) 8.33e-07 M, Vmax 1.667e-07 M s^-1, concentration(NADP+) 0.002 M, pH 7.5 to 9.8

Reaction: NADP+ + Shikimate <-> H+ + NADPH + 3-Dehydroshikimate (SABIO-RK)
Pathways: Biosynthesis of amino acids; Biosynthesis of plant secondary metabolites; Biosynthesis of secondary metabolites; Metabolic pathways; Phenylalanine, tyrosine and tryptophan biosynthesis
KEGG Reaction: R02413
MetaNetX Reaction: MNXR104378
Rhea Reaction: 17740
MetaCyc Reaction: SHIKIMATE-5-DEHYDROGENASE-RXN